8-methylthiooctanonitrile oxide (cpd23401) in ModelSEED biochemistry

formula C9H19NO2S, charge 0, mass 187.0; SMILES CSCCCCCCCC[N+](=O)[O-]; InChIKey DUOVRZULGNHGCP-UHFFFAOYSA-N

Synonyms: 1-(methylsulfanyl)-8-aci-nitrooctane; 8-(methylsulfanyl)octan-1-ylideneazinate

MetaCyc CPD-12401

Formed in:
- O2 + 8-Methylthiooctanaldoxime + Reduced flavin <=> H2O + H+ + Flavin + 8-methylthiooctanonitrile oxide (rxn46836)
Consumed in:
- NADPH + H+ + 8-methylthiooctanonitrile oxide => H2O + NADP + 8-Methylthiooctanaldoxime (rxn21804)
- GSH + 8-methylthiooctanonitrile oxide => H2O + 8-methylthiooctylhydroximoyl-glutathione (rxn21815)